Ligand: Glycogen
Organism: Homo sapiens

Receptors in cell-cell communication lists:
STBD1 (Starch-binding domain-containing protein 1): listed by MEBOCOST; metabolite receptor; PMID 20810658, 21893048, 32927708, 24837458